MNXR198961: 5,6-Dihydrouracil:NAD+ oxidoreductase

Reaction: NADH (MNXM10) + Uracil (MNXM1368457) + H(+) (MNXM1) = 5,6-dihydrouracil (MNXM506) + NAD(+) (MNXM8)
Mass and charge balanced.
Compounds:
- NADH (MNXM10; chebi:57945), C21H27N7O14P2, charge -2, SMILES NC(=O)C1=CN([C@@H]2O[C@H](COP(=O)([O-])OP(=O)([O-])OC[C@H]3O[C@@H](N4C=NC5=C4N=CN=C5N)[C@H](O)[C@@H]3O)[C@@H](O)[C@H]2O)C=CC1
- Uracil (MNXM1368457; seedM:cpd00092), C4H4N2O2, charge 0, SMILES O=C1CC=NC(=O)N1
- H(+) (MNXM1; mnx:PROTON), H, charge 1, SMILES [H+]
- 5,6-dihydrouracil (MNXM506; chebi:15901), C4H6N2O2, charge 0, SMILES O=C1CCNC(=O)N1
- NAD(+) (MNXM8; chebi:57540), C21H26N7O14P2, charge -1, SMILES NC(=O)C1=CC=C[N+]([C@@H]2O[C@H](COP(=O)([O-])OP(=O)([O-])OC[C@H]3O[C@@H](N4C=NC5=C4N=CN=C5N)[C@H](O)[C@@H]3O)[C@@H](O)[C@H]2O)=C1
EC numbers: 1.3.1.1 (dihydrouracil dehydrogenase (NAD(+)))

The same reaction in each source database:
- ModelSEED rxn00719 (5,6-Dihydrouracil:NAD+ oxidoreductase; 5,6-dihydropyrimidine:NAD+ oxidoreductase; 5,6-dihydrouracil:NAD+ oxidoreductase; R00977; dihydropyrimidine dehydrogenase; dihydropyrimidine dehydrogenase (NAD+); dihydrothymine dehydrogenase; dihydrouracil dehydrogenase (NAD+); pyrimidine reductase; thymine reductase; uracil reductase): NAD + Hydrouracil = NADH + H+ + Uracil
